Pathway figure: Ingenuity network predicted for genes that were both hypomethylated and increased in expression in zebrafish HCC (shaded red)
Paper: Comprehensive profiling of zebrafish hepatic proximal promoter CpG island methylation and its modification during chemical carcinogenesis. Leda Mirbahai, et al. BMC Genomics. 2011;12:3-3. PMC3027158, F8
Text mining of the figure suggests these Homo sapiens genes: CP, SPZ1, NPM1

Caption: Ingenuity network predicted for genes that were both hypomethylated and increased in expression in zebrafish HCC (shaded red). In this diagram molecules that are part of the canonical pathway "molecular mechanisms of cancer" are indicated with a blue line.
